NMDA Receptor

Organism: Homo sapiens

Subunits:
Glutamate [NMDA] receptor subunit epsilon-1 (GRIN2A, UniProt Q12879). NMDA receptor subtype of glutamate-gated ion channels possesses high calcium permeability and voltage-dependent sensitivity to magnesium. Activation requires binding of agonist to both types of subunits
Glutamate [NMDA] receptor subunit zeta-1 (GRIN1, UniProt Q05586). NMDA receptor subtype of glutamate-gated ion channels with high calcium permeability and voltage-dependent sensitivity to magnesium. Mediated by glycine. This protein plays a key role in synaptic plasticity, synaptogenesis, excitotoxicity, memory acquisition and learning. It mediates neuronal functions in glutamate neurotransmission. Is involved in the cell surface targeting of NMDA receptors
Glutamate [NMDA] receptor subunit epsilon-3 (GRIN2C, UniProt Q14957). NMDA receptor subtype of glutamate-gated ion channels with high calcium permeability and voltage-dependent sensitivity to magnesium. Mediated by glycine
Glutamate [NMDA] receptor subunit epsilon-2 (GRIN2B, UniProt Q13224). NMDA receptor subtype of glutamate-gated ion channels with high calcium permeability and voltage-dependent sensitivity to magnesium. Mediated by glycine
Glutamate [NMDA] receptor subunit epsilon-4 (GRIN2D, UniProt O15399). NMDA receptor subtype of glutamate-gated ion channels with high calcium permeability and voltage-dependent sensitivity to magnesium. Mediated by glycine
Glutamate [NMDA] receptor subunit 3A (GRIN3A, UniProt Q8TCU5). NMDA receptor subtype of glutamate-gated ion channels with reduced single-channel conductance, low calcium permeability and low voltage-dependent sensitivity to magnesium. Mediated by glycine. May play a role in the development of dendritic spines. May play a role in PPP2CB-NMDAR mediated signaling mechanism
Glutamate [NMDA] receptor subunit 3B (GRIN3B, UniProt O60391). NMDA receptor subtype of glutamate-gated ion channels with reduced single-channel conductance, low calcium permeability and low voltage-dependent sensitivity to magnesium. Mediated by glycine

Regulation:
Quinolinic acid inhibits (-) NMDA Receptor
Kynurenic acid inhibits (-) NMDA Receptor